Astaxanthin Protects Dendritic Cells from Lipopolysaccharide-Induced Immune Dysfunction
Astaxanthin Protects Dendritic Cells from Lipopolysaccharide-Induced Immune Dysfunction. Yinyan Yin, et al. Mar Drugs. 2021 Jun;19(6):346. PMC8235365, F10

Schematic of the proposed mechanism for astaxanthin, rescuing the LPS-induced immune dysfunction of DCs and protecting LPS-induced sepsis in mice. (A) Astaxanthin firstly activated the Nrf2 signaling pathway, and then significantly upregulated HO-1 expression, which suppressed the immune functions of LPS-induced DCs, including activation markers (CD69), the cytokines release (TNF-α, IL-6, and IL-10), phenotypic marker (MHCII, CD40, CD80, and CD86) and migration marker (CCR7). (B) Astaxanthin decreased the production of TNF-α, IL-6, and IL-10 in serum, recovered the change in body weight and decreased the mortality of the LPS-treated mice.

Text mining of the figure suggests these Homo sapiens genes: CD69, TLR4, CD80
Text mining of the figure suggests these Mus musculus genes: Cd69, Tlr4, Cd80
